MRPS21: pathway-derived functional interactions
Reactome functional interaction network. Organism: Homo sapiens.

- MRPS21 acts on [catalysis, same complex, shared input] GADD45GIP1, MRPL1, MRPL10, MRPL11, MRPL12, MRPL13, MRPL14, MRPL15, MRPL16, MRPL17, MRPL18, MRPL19, MRPL2, MRPL20, MRPL21, MRPL22, MRPL23, MRPL24, MRPL27, MRPL28, MRPL3, MRPL30, MRPL32, MRPL33, MRPL34, MRPL35, MRPL36, MRPL37, MRPL38, MRPL39, MRPL4, MRPL40, MRPL41, MRPL42, MRPL43, MRPL44, MRPL45, MRPL46, MRPL47, MRPL48, MRPL49, MRPL50, MRPL51, MRPL52, MRPL53, MRPL54, MRPL55, MRPL57, MRPL58, MRPL9, OXA1L.
- MRPS21 is functionally linked, without direction, to [same complex, shared input] GFM1, GFM2, MRRF, MTIF2, MTIF3, MTRF1L, TUFM.
- MRPS21 is functionally linked, without direction, to [same complex] AURKAIP1, CHCHD1, DAP3, ERAL1, KGD4, MRPS10, MRPS11, MRPS12, MRPS14, MRPS15, MRPS16, MRPS17, MRPS18A, MRPS18B, MRPS18C, MRPS2, MRPS22, MRPS23, MRPS24, MRPS25, MRPS26, MRPS27, MRPS28, MRPS30, MRPS31, MRPS33, MRPS34, MRPS35, MRPS5, MRPS6, MRPS7, MRPS9, PTCD3.